RPS6KC1 (Homo sapiens): relations recorded in Comparative Toxicogenomics Database
Pathway Commons computed the links between genes from records about chemicals. Many just mean that two genes share a chemical or a treatment in the cited papers.

RPS6KC1 has its expression controlled by PPARG [PMID 16197558].
RPS6KC1 has its state changed by AQP7 [PMID 11972053, 32406909]; AQP9 [PMID 11972053, 19341753, 32406909]; AS3MT [PMID 28537708, 32406909]; CTSL [PMID 23968587, 32406909]; GSTO1 [PMID 16930657, 32406909]; PNP [PMID 12928150, 19248796, 32406909]; SLCO1B1 [PMID 16479312, 32406909].
RPS6KC1 is affected by (-)-epigallocatechin 3-gallate [PMID 22079256]; 2,3,7,8-tetrachlorodibenzodioxine [PMID 29704546]; 4,4'-sulfonyldiphenol [PMID 31601247]; CH-223191 [PMID 29704546]; FR900359 [PMID 37730182]; Resveratrol [PMID 23557933]; aflatoxin B1 [PMID 27153756]; aristolochic acid A [PMID 33212167]; arsenite(3-) [PMID 32406909]; benzo[a]pyrene [PMID 20064835, 27901495]; benzo[a]pyrene diol epoxide I [PMID 19150397, 20382639]; bortezomib [PMID 20977926]; caffeine [PMID 35688186]; ciglitazone [PMID 16197558]; cobalt dichloride [PMID 19320972]; coumarin [PMID 35688186]; cyclosporin A [PMID 20106945]; dicrotophos [PMID 28302478]; doxorubicin [PMID 29803840]; gallic acid [PMID 34408198]; paracetamol [PMID 22230336]; potassium chromate [PMID 22079256]; sodium arsenite [PMID 24570342]; sunitinib [PMID 31533062]; valproic acid [PMID 29154799].
RPS6KC1 is in a complex with G3BP1.